Possible Homo sapiens genes, matched automatically to the figure's text: BMP2, TLR4, MYD88, SMAD1, SMAD4, RUNX2, IL1B, COL1A1

Caption: Cartoon describing the possible crosstalk between TLR4/MyD88/NF-κB and BMP/Smad signaling. BMP-2 induces osteoblast differentiation of BMSCs through activation of Smad1/5/8 signaling, characterized by up-regulation of ALPase activity and the expression of osteoblastic genes such as ALP, COL1A1, OCN, OPN, Runx2 and osterix. LPS activates NF-κB by increasing IκBα phosphorylation via a TLR4-MyD88-dependent pathway. Meanwhile, inflammatory cytokines such as TNF-α and IL-1β, both of which are secreted in the LPS-triggered inflammatory environment, create a cytokines-NF-κB loop to potently stimulate NF-κB activity. Ultimately, activated NF-κB inhibits Smad1/5/8 phosphorylation, resulting in down-regulation of osteogenic markers and suppression of osteogenic differentiation. Color images available online at www.liebertpub.com/scd
Paper: LPS-Stimulated Inflammatory Environment Inhibits BMP-2-Induced Osteoblastic Differentiation Through Crosstalk Between TLR4/MyD88/NF-κB and BMP/Smad Signaling. Ru-Lin Huang, et al. Stem Cells Dev. 2014 Feb 1;23(3):277-289. PMC3904516, F8
Pathway figure: LPS-Stimulated Inflammatory Environment Inhibits BMP-2-Induced Osteoblastic Differentiation Through Crosstalk Between TLR4/MyD88/NFKB and BMP/Smad Signaling
